Impaired axonal insulation leads to Decrease of neuronal network function
Key event relationship 3665, AOP-Wiki
Upstream event: Impaired axonal insulation
Downstream event: Decrease of neuronal network function

Part of:
- Decreased thyroid hormone levels in the brain regulated via transport, metabolism and TR activation leading to decreased cognition and motor function (AOP 610)